Reaction: Phenyl hepta 2 enoyl CoA (MNXM1093996) + FADH2 (MNXM1105762) = Phenyl Heptanoyl CoA Phe C70CoA (MNXM1093997) + FAD (MNXM1364149)
Not balanced or not checked.
Compounds:
- Phenyl hepta 2 enoyl CoA (MNXM1093996; biggM:php2coa)
- FADH2 (MNXM1105762; chebi:58307), C27H33N9O15P2, charge -2, SMILES CC1=CC2=C(C=C1C)N(C[C@H](O)[C@H](O)[C@H](O)COP(=O)([O-])OP(=O)([O-])OC[C@H]1O[C@@H](N3C=NC4=C3N=CN=C4N)[C@H](O)[C@@H]1O)C1=C(N2)C(=O)NC(=O)N1
- Phenyl Heptanoyl CoA Phe C70CoA (MNXM1093997; biggM:phpcoa)
- FAD (MNXM1364149; chebi:57692), C27H33N9O15P2, charge 0, SMILES CC1=CC2=C(C=C1C)N(C[C@H](O)[C@H](O)[C@H](O)COP(=O)(O)OP(=O)(O)OC[C@H]1O[C@@H](N3C=NC4=C3N=CN=C4N)[C@H](O)[C@@H]1O)C1=NC(=O)NC(=O)C1=N2

The same reaction in each source database:
- BiGG: Flavin adenine dinucleotide reduced + Phenyl hepta 2 enoyl CoA = Flavin adenine dinucleotide oxidized + Phenyl Heptanoyl CoA Phe C70CoA

Names: Acyl CoA dehydrogenase Phenylheptanoyl CoA

Source identifiers: BiGG ACOAD15f
MetaNetX MNXR154235
